Regulon: PhnF regulon
Species: Citrobacter koseri ATCC BAA-895
Database: RegPrecise 3
Biological process: Phosphonate utilization
Regulator family: GntR/Others
Regulator locus tag: CKO_03768
Regulog: PhnF - Enterobacteriales
Regulator type: Transcription factor
Regulation mode: repressor
Size: 10 genes in 1 operons
Method: comparative genomics reconstruction; positions are relative to the first gene's start codon

Regulated operons:
Operon phnF-phnG-phnH-phnI-phnJ-phnK-phnL-phnM-phnN-phnO
  Site: TTGTCTACACAT at 12 (score 5)
  phnF (CKO_03768): Transcriptional regulator for phosphonate utilization, GntR family
  phnG (CKO_03769): Methylphosphonate degradation complex, carbon-phosphorus lyase subunit PhnG
  phnH (CKO_03770): Methylphosphonate degradation complex, carbon-phosphorus lyase subunit PhnH
  phnI (CKO_03771): Methylphosphonate degradation complex, carbon-phosphorus lyase subunit PhnI
  phnJ (CKO_03772): Methylphosphonate degradation complex, carbon-phosphorus lyase subunit PhnJ
  phnK (CKO_03773): Methylphosphonate degradation complex, carbon-phosphorus lyase subunit PhnK
  phnL (CKO_03774): Methylphosphonate degradation complex, carbon-phosphorus lyase subunit PhnL
  phnM (CKO_03775): Alpha-D-ribose-1-methylphosphonate-5-triphosphate hydrolase
  phnN (CKO_03776): Ribose 1,5-bisphosphokinase activity (phosphoribosyl diphosphate forming)
  phnO (CKO_03777): Aminoalkylphosphonic acid N-acetyltransferase
